Organism: Homo sapiens
Source: PhosphoSitePlus regulatory sites

Modified sites with a known effect (5):
- Y106 phosphorylation: AQLSENEyFKIYIDS | domain Cbl_N | function: ubiquitination; enzymatic activity, induced | PMID 26416283
- Y133 phosphorylation: KEGKERMyEEQSQDR | domain Cbl_N | function: ubiquitination; enzymatic activity, induced | PMID 26416283
- Y363 phosphorylation: TQEQYELyCEMGSTF | function: molecular association, regulation; ubiquitination; protein conformation; enzymatic activity, induced | protein binding: UBE2D1 (induced) | PMID 22158902; 26416283
- Y665 phosphorylation: GHLGSEEyDVPPRLS | function: molecular association, regulation | protein binding: CRKL (induced) | note: in vitro and vivo;  Y709 is major binding site, and to lesser extent Y665 | PMID 10022120
- Y709 phosphorylation: VEEDDDEyKIPSSHP | function: molecular association, regulation | protein binding: CRKL (induced) | note: in vitro and vivo;  Y709 is major binding site, and to lesser extent Y665 | PMID 10022120

Protein: CBLB (Cbl proto-oncogene B)
Protein type: Adaptor/scaffold; Calcium-binding; EC 6.3.2.-; Ligase; UBIQUITIN LIGASE; Ubiquitin conjugating system; Ubiquitin ligase
UniProt: Q13191
